MNXR181660: aldehyde dehydrogenase [NAD(P)+]

Reaction: 2 H(+) (MNXM1) + (5Z,7E,9E,14Z,17Z)-icosapentaenoate (MNXM4185) + NADPH (MNXM738702) = NADP(+) (MNXM5) + Palustradienal (MNXM7620) + H2O (WATER)
Mass and charge balanced.
Compounds:
- H(+) (MNXM1; mnx:PROTON), H, charge 1, SMILES [H+]
- (5Z,7E,9E,14Z,17Z)-icosapentaenoate (MNXM4185; chebi:60025), C20H29O2, charge -1, SMILES CC/C=C\C/C=C\CCC/C=C/C=C/C=C\CCCC(=O)[O-]
- NADPH (MNXM738702; chebi:57783), C21H26N7O17P3, charge -4, SMILES NC(=O)C1=CN([C@@H]2O[C@H](COP(=O)([O-])OP(=O)([O-])OC[C@H]3O[C@@H](N4C=NC5=C4N=CN=C5N)[C@H](OP(=O)([O-])[O-])[C@@H]3O)[C@@H](O)[C@H]2O)C=CC1
- NADP(+) (MNXM5; chebi:58349), C21H25N7O17P3, charge -3, SMILES NC(=O)C1=CC=C[N+]([C@@H]2O[C@H](COP(=O)([O-])OP(=O)([O-])OC[C@H]3O[C@@H](N4C=NC5=C4N=CN=C5N)[C@H](OP(=O)([O-])[O-])[C@@H]3O)[C@@H](O)[C@H]2O)=C1
- Palustradienal (MNXM7620; chebi:81595), C20H30O, charge 0, SMILES CC(C)C1=CC2=C(CC1)[C@@]1(C)CCC[C@@](C)(C=O)[C@@H]1CC2
- H2O (WATER; mnx:WATER), H2O, charge 0, SMILES [H]O[H]
EC numbers: 1.2.1.5 (aldehyde dehydrogenase [NAD(P)(+)])

The same reaction in each source database:
- ModelSEED rxn36341 (aldehyde dehydrogenase [NAD(P)+]; ALDEHYDE-DEHYDROGENASE-NADORNOP+-RXN.c.metaexp.5Z7E9E14Z17Z-EICOSAPENTAENOATE_CPD-8716_NADP_NADPH; ALDH; aldehyde:NAD(P)+ oxidoreductase): H2O + NADP + Palustradienal = NADPH + 2 H+ + (5Z,7E,9E,14Z,17Z)-Eicosapentaenoate
